L-valine biosynthesis in Stenotrophomonas maltophilia (strain K279a)

Class: Amino-acid biosynthesis

Sub-pathway: L-valine from pyruvate
Step 3 of 4: Dihydroxy-acid dehydratase, gene ilvD (Smlt4492), UniProt B2FMH4, EC 4.2.1.9
  (2R)-2,3-dihydroxy-3-methylbutanoate => 3-methyl-2-oxobutanoate + H2O [RHEA:24809]
  (2R,3R)-2,3-dihydroxy-3-methylpentanoate => (S)-3-methyl-2-oxopentanoate + H2O [RHEA:27694]
  Cofactors: [2Fe-2S] cluster, Mg(2+)
  Function: Functions in the biosynthesis of branched-chain amino acids. Catalyzes the dehydration of (2R,3R)-2,3-dihydroxy-3-methylpentanoate (2,3-dihydroxy-3-methylvalerate) into 2-oxo-3-methylpentanoate (2-oxo-3-methylvalerate) and of (2R)-2,3-dihydroxy-3-methylbutanoate (2,3-dihydroxyisovalerate) into 2-oxo-3-methylbutanoate (2-oxoisovalerate), the penultimate precursor to L-isoleucine and L-valine, respectively.
  Evidence for the pathway: by sequence model
